Equation: D-erythrulose + ATP = D-erythrulose 4-phosphate + ADP + H(+)
Left side:
- D-erythrulose: CHEBI:16023; formula C4H8O4, charge 0; SMILES O=C(CO)[C@H](O)CO
- ATP [ATP(4−)]: CHEBI:30616; formula C10H12N5O13P3, charge -4; SMILES Nc1ncnc2c1ncn2[C@@H]1O[C@H](COP(=O)([O-])OP(=O)([O-])OP(=O)([O-])[O-])[C@@H](O)[C@H]1O
Right side:
- D-erythrulose 4-phosphate [D-erythrulose 4-phosphate(2−)]: CHEBI:90796; formula C4H7O7P, charge -2; SMILES O=C(CO)[C@H](O)COP(=O)([O-])[O-]
- ADP [ADP(3−)]: CHEBI:456216; formula C10H12N5O10P2, charge -3; SMILES Nc1ncnc2c1ncn2[C@@H]1O[C@H](COP(=O)([O-])OP(=O)([O-])[O-])[C@@H](O)[C@H]1O
- H(+) [hydron]: CHEBI:15378; formula H, charge 1; SMILES [H+]
Reaction SMILES (left to right): O=C(CO)[C@H](O)CO.NC1=NC=NC2=C1N=CN2[C@@H]1O[C@H](COP(=O)([O-])OP(=O)([O-])OP(=O)([O-])[O-])[C@@H](O)[C@H]1O>>O=C(CO)[C@H](O)COP(=O)([O-])[O-].NC1=NC=NC2=C1N=CN2[C@@H]1O[C@H](COP(=O)([O-])OP(=O)([O-])[O-])[C@@H](O)[C@H]1O.[H+]
Status: approved, chemically balanced.

Enzymes curated in Swiss-Prot (1 proteins, 1 organisms):
- Mycolicibacterium smegmatis (strain ATCC 700084 / mc(2)155) (Mycobacterium smegmatis): derK (A0QXE4; experimental; PMID:26560079)

Literature: PMID:26560079

Enzyme classification: EC 2.7.1.210, D-erythrulose 4-kinase
Cross-references: MetaCyc RXN-17761
Rhea entry RHEA:48768.
